# MAP3K11 (mitogen-activated protein kinase kinase kinase 11)

Organism: Homo sapiens
Source: iPTMnet

Substrates (phosphorylation sites) (3):
- MAP2K4 (mitogen-activated protein kinase kinase 4): S257 (neXtProt); T261 (neXtProt); S257 (SIGNOR); T261 (SIGNOR); PMID 9003778, 15328343, 10727406
- MAP3K11 (mitogen-activated protein kinase kinase kinase 11): T277 (HPRD); S281 (SIGNOR); T277 (SIGNOR); S281 (UniProt); T277 (UniProt); PMID 11053428
- PIN1 (peptidylprolyl cis/trans isomerase, NIMA-interacting 1): S138 (SIGNOR); PMID 25519816
